L-arginine biosynthesis in Parafrankia sp. (strain EAN1pec)

Class: Amino-acid biosynthesis

Sub-pathway: L-arginine from L-ornithine and carbamoyl phosphate
Step 1 of 3: Ornithine carbamoyltransferase, gene argF (Franean1_1741), UniProt A8LE44, EC 2.1.3.3
  carbamoyl phosphate + L-ornithine = L-citrulline + phosphate + H(+) [RHEA:19513]
  Location: Cytoplasm
  Evidence for the pathway: by sequence model
Step 2 of 3: Argininosuccinate synthase, gene argG (Franean1_1743), UniProt A8LE46, EC 6.3.4.5
  L-citrulline + L-aspartate + ATP = 2-(N(omega)-L-arginino)succinate + AMP + diphosphate + H(+) [RHEA:10932]
  Location: Cytoplasm
  Evidence for the pathway: by sequence model
